# Lopinavir
KEGG compound C12871

Properties
Formula: C37H48N4O5
Exact mass: 628.3625
Mol weight: 628.80

Comment
Same as: D01425

Cross-references
CAS: 192725-17-0
PubChem: 583260
ChEBI: 31781
PDB-CCD: AB1[PDBj]
J-GLOBAL: J1.543.461I
